A KEGG ortholog group

Functional classification
  KEGG Orthology (KO) > Brite Hierarchies > Protein families: metabolism > Glycosyltransferases
  Glycosyltransferases > Unclassified > Sulfotransferases

Name of this ortholog: carbohydrate 6-sulfotransferase 5
KEGG ortholog K09670
Symbol: CHST5
EC: 2.8.2.-

Genes in model organisms
  Homo sapiens (human): CHST5

Cross-references
  GO: 0001517

References
  Lee JK et al. Cloning and characterization of a mammalian N-acetylglucosamine-6-sulfotransferase that is highly restricted to intestinal tissue. Biochem Biophys Res Commun 263:543-9 (1999) doi:10.1006/bbrc.1999.1324
